A KEGG ortholog group

Reactions catalysed:
  Pelargonidin 3-O-rutinoside + UDP-glucose <=> Pelargonidin 3-O-rutinoside 5-O-beta-D-glucoside + UDP (R06803)
  Cyanidin 3-O-rutinoside + UDP-glucose <=> Cyanidin 3-O-rutinoside 5-O-beta-D-glucoside + UDP (R06819)

Pathways:
  Anthocyanin biosynthesis (map00942)

Functional classification:
  KEGG Orthology (KO) > Brite Hierarchies > Protein families: metabolism > Glycosyltransferases
  Enzymes > 2. Transferases > 2.4  Glycosyltransferases > 2.4.1  Hexosyltransferases > 2.4.1.116  this ortholog
  Glycosyltransferases > Others > Hydrophobic molecule

Name of this ortholog: cyanidin 3-O-rutinoside 5-O-glucosyltransferase
KEGG ortholog K23261
EC: 2.4.1.116

Cross-references:
  GO: 0047214
  CAZy: GT1

References:
  Imayama T et al. Isolation and characterization of a cDNA clone of UDP-glucose:anthocyanin 5-O-glucosyltransferase in Iris hollandica. Plant Sci 167:1243-1248 (2004) doi:10.1016/j.plantsci.2004.06.020
